JP8 aviation fuel
Sus scrofa, Comparative Toxicogenomics Database, MeSH C098607

JP8 aviation fuel results in increased secretion of protein:
- CXCL8, TNF (PMID 11246174)

JP8 aviation fuel results in decreased secretion of protein:
- CXCL8 (PMID 11246174)

JP8 aviation fuel results in increased expression of mRNA:
- CXCL8 (PMID 11246174)
